Category: Liver Neoplasms, Experimental
Organism: Homo sapiens
Source: DisGeNet, disease

Members (59):
- AFP, ALAS2, APOA4, APOC2, ATP7A, ATP7B, BAK1, BBC3, BCL2, BCL2L1, CCND1, CCNDBP1, CD63, CDH1, CP, CTNNB1, CXCL9, CYP1A2, CYP2E1, ENO2, F12, FOXM1, GJB1, GLUL, GRP, GSTP1, HGF, HRAS, IL6, JAK2, KDR, KRAS, MAPK1, MAPK3, MET, MFGE8, MPEG1, MYC, NR1I3, PML, PPAT, PRDX1, RB1, RGN, RRAS2, SLC31A1, SOCS1, SOX4, SPP1, SQLE
- STAT3, TEK, TGFA, TGFB1, TK1, TNF, TNFRSF10B, TP53, TSC22D1